Glycine biosynthesis in Rhodopseudomonas palustris (strain BisA53)

Class: Amino-acid biosynthesis

Sub-pathway: glycine from L-serine
Step 1 of 1: Serine hydroxymethyltransferase, gene glyA (RPE_2808), UniProt Q07MT9, EC 2.1.2.1
  (6R)-5,10-methylene-5,6,7,8-tetrahydrofolate + glycine + H2O = (6S)-5,6,7,8-tetrahydrofolate + L-serine [RHEA:15481]
  Cofactors: pyridoxal 5'-phosphate
  Location: Cytoplasm
  Evidence for the pathway: by sequence model
